BATF: pathway-derived functional interactions
Reactome functional interaction network. Organism: Homo sapiens.

BATF acts on [expression control] AFF3, APP, ARID3B, ASCL1, ASXL1, AUTS2, BCLAF1, BHLHE40, BLK, CARM1, CASP14, CBX5, CCNK, CD37, CDCA7L, CHD3, CHD6, CIITA, CRTAM, CSF2, DDX17, DEAF1, DMRT2, EGR2, EHF, ETV4, FANCA, FBXW7, FGFR1, FOXO3, GATA3, GBP6, GFI1, GLI1, GRHL3, GSC, IKZF2, IKZF3, IL10, IL1A, IL1B, IL4I1, IRF2, KLC3, KLF1, KLF6, KMT2D, KRT6A, KRTDAP, LILRB1, LITAF, LYL1, MAPT, MDFI, MSC, MSX2, NCOA3, NFKBIA, NLRP3, NOD2, NPNT, PIK3CG, PKM, PKP1, POLI, PPM1D, PRDM1, PRKCB, RECQL5, RHEX, RHOH, RPS6KA1, RUNX1, RUNX3, SEMA3C, SEMA3E, SEMA7A, SERPINE2, SH2B3, SKAP1, SLC9A1, SMARCE1, SOX15, SP140, SPDEF, SPIB, SRCAP, TBX21, TFF1, TLR7, TNIP2, TP63, TP73, VGLL1, WWOX, YAP1, ZBTB17, ZNF267, ZNF750.
BATF is acted on by [expression control] CEBPB, CTCF, EBF1, EGR1, EP300, MAX, MYC, SMARCC1, SMC3, TFAP2A, TFAP2C.